Accumulation, Fatty acid leads to Accumulation, Triglyceride
Key event relationship 472, AOP-Wiki
Upstream event: Accumulation, Fatty acid
Downstream event: Accumulation, Triglyceride

Taxa (evidence): Vertebrates (moderate)
Life stages: Embryo (moderate), Juvenile (moderate), Adult, reproductively mature (moderate)
Sex: Male (moderate), Female (moderate)

Part of:
- Xenobiotic binding to peroxisome proliferator-activated receptors (PPARs) causes dysregulation of lipid metabolism leading to liver steatosis (AOP 529)

Description:
This Key Event Relationship describes how the accumulation of fatty acids in the liver results in an increase in and accumulation of triglycerides (TG) in the liver. Disruption of lipid storage and transport can be identified by excess accumulation of fatty acids followed by an accumulation of triglycerides and other lipids which can ultimately lead to liver steatosis (Ipsen et al. 2018).

Weight of evidence:
.

Biological plausibility:
Proper lipid homeostasis is controlled by the balance of lipid influx and efflux as well as the balance between lipogenesis and lipid catabolism (Ipsen et al. 2018; Kloska et al. 2020; Geng et al. 2021; Yoon et al. 2021). Disruption of this balance via diet, disease, or environmental stressor can lead to the improper storage and transport of lipids in the liver and the subsequent accumulation of fatty acids (Ipsen et al. 2018). When an excess of accumulation of fatty acid occurs in the liver via increased import, de novo synthesis, and/or reduced β-oxidation TG synthesis increases for storage and export and to also protect cells from lipotoxicity under periods of extremely high free fatty acid accumulation (Listenberger 2003; Reddy and Rao 2006; Rada et al. 2020). Therefore, it is plausible to assume that an increase in fatty acid accumulation would lead to an increase in TG accumulation especially under conditions of greater lipid homeostasis perturbation due to a stressor.

Empirical evidence:
There is ample evidence outlining how accumulation of fatty acids in the liver results in an increased accumulation of triglycerides (Reddy and Rao 2006; Angrish et al. 2016; Ipsen et al. 2018). For example, overexpression of sterol regulatory element–binding proteins (SREBP), which is one of the key regulatory elements in lipid synthesis, resulted in an increase in fatty acid synthesis and an accumulation of TG species in the liver (Horton et al. 2002). Selen et al. (2021) demonstrate that mice with a KO in a key gene involved in β-oxidation showed increased fatty acid accumulation and increased TG content when fed a high-fate diet. Finally, Koonen et al. (2007) showed that overexpression of CD36 in mice resulted in an influx of fatty acids and increased triglyceride levels.

Uncertainties and inconsistencies:
Energy homeostasis is a complex system in vertebrates and controlled via the cross-talk of numerous pathways. Therefore, it is important to understand that factors like age, sex, and the fed state of the organism could all have a direct effect on fatty acid accumulation and subsequent triglyceride accumulation in the liver of the target organism/species.

Response-response relationship:
Unknown

Time scale:
Hours to Days

Feedback loops:
Lipid homeostasis is a well-studied biological process integral to vertebrates and invertebrates. The feedforward/feedback loops involved in regulating lipid storage and transport are extensive and present a challenge to properly represent in this KER summary. The authors suggest reading the reviews by Ipsen et al. (2018) and Geng et al. (2021) for comprehensive summaries of feedforward/feedback loops influencing this KER.

Taxonomic applicability:
Lipid storage and transport is a crucial biological function maintained across representative vertebrate species. However, given that species to species variation in genes and specific regulatory mechanisms do exist it is important to exercise care when looking to extrapolate across species.

References:
Angrish, M.M., Kaiser, J.P., McQueen, C.A. and Chorley, B.N., 2016. Tipping the balance: hepatotoxicity and the 4 apical key events of hepatic steatosis. Toxicological Sciences, 150(2), pp.261-268.
Geng, Y., Faber, K.N., de Meijer, V.E., Blokzijl, H. and Moshage, H., 2021. How does hepatic lipid accumulation lead to lipotoxicity in non-alcoholic fatty liver disease?. Hepatology international, 15, pp.21-35.
Horton, J.D., Goldstein, J.L. and Brown, M.S., 2002. SREBPs: activators of the complete program of cholesterol and fatty acid synthesis in the liver. The Journal of clinical investigation, 109(9), pp.1125-1131.
Kloska, A., Węsierska, M., Malinowska, M., Gabig-Cimińska, M. and Jakóbkiewicz-Banecka, J., 2020. Lipophagy and lipolysis status in lipid storage and lipid metabolism diseases. International journal of molecular sciences, 21(17), p.6113.
Koonen, D.P., Jacobs, R.L., Febbraio, M., Young, M.E., Soltys, C.L.M., Ong, H., Vance, D.E. and Dyck, J.R., 2007. Increased hepatic CD36 expression contributes to dyslipidemia associated with diet-induced obesity. diabetes, 56(12), pp.2863-2871.
Listenberger, L.L., Han, X., Lewis, S.E., Cases, S., Farese Jr, R.V., Ory, D.S. and Schaffer, J.E., 2003. Triglyceride accumulation protects against fatty acid-induced lipotoxicity. Proceedings of the National Academy of Sciences, 100(6), pp.3077-3082.
Rada, P., González-Rodríguez, Á., García-Monzón, C. and Valverde, Á.M., 2020. Understanding lipotoxicity in NAFLD pathogenesis: is CD36 a key driver?. Cell death & disease, 11(9), p.802.
Reddy, J.K. and Sambasiva Rao, M., 2006. Lipid metabolism and liver inflammation. II. Fatty liver disease and fatty acid oxidation. American Journal of Physiology-Gastrointestinal and Liver Physiology, 290(5), pp.G852-G858.
Selen, E.S., Choi, J. and Wolfgang, M.J., 2021. Discordant hepatic fatty acid oxidation and triglyceride hydrolysis leads to liver disease. JCI insight, 6(2).
Yoon, H., Shaw, J.L., Haigis, M.C. and Greka, A., 2021. Lipid metabolism in sickness and in health: Emerging regulators of lipotoxicity. Molecular cell, 81(18), pp.3708-3730.